FGR: pathway-derived functional interactions
Reactome functional interaction network. Organism: Homo sapiens.

FGR acts on [activation, catalysis] MAPK14.
FGR acts on [activation, inhibition, same complex, shared input] GNAI2.
FGR acts on [activation, same complex, same reaction, shared input] EPHA3, EPHA4.
FGR acts on [activation, same reaction] EFNA1, EPHA1, EPHA2.
FGR acts on [activation] ABL1, AFDN, BCAR1, CBL, DAPP1, DOCK2, DOK1, EGF, EGFR, ELMO1, MAPK11, NGEF, PRKCD, PTK2, PXN, SNCA, STAT3, TRPV6, VAV2.
FGR acts on [catalysis, same complex] SYK.
FGR acts on [catalysis] CD247, CD3G, FCGR1A, FCGR2A, FCGR3A, IGHG1, IGHG2, IGHG3, IGHG4, IGHV, IGHV1-2, IGHV1-46, IGHV1-69, IGHV2-5, IGHV2-70, IGHV3-11, IGHV3-13, IGHV3-23, IGHV3-30, IGHV3-33, IGHV3-48, IGHV3-53, IGHV3-7, IGHV3-9, IGHV4-34, IGHV4-39, IGHV4-59, IGHV7-81, IGKC, IGKV1-12, IGKV1-16, IGKV1-17, IGKV1-33, IGKV1-39, IGKV1-5, IGKV1D-12, IGKV1D-16, IGKV2-29, IGKV2-30, IGKV2D-28, IGKV2D-30, IGKV2D-40, IGKV3-11, IGKV3-15, IGKV3-20, IGKV3D-20, IGKV4-1, IGKV5-2, IGLC1, IGLC2, IGLC3, IGLC6, IGLC7, IGLV, IGLV1-40, IGLV1-44, IGLV1-47, IGLV1-51, IGLV2-11, IGLV2-14, IGLV2-23, IGLV2-8, IGLV3-1, IGLV3-19, IGLV3-21, IGLV3-25, IGLV3-27, IGLV6-57, IGLV7-43, V1-11, V1-13, V1-16, V1-20, V1-3, V1-5, V1-7, V1-9, V2-11, V2-15, V2-17, V2-19, V2-8, V3-2, V3-3, V3-4, V4-1, V4-2, V4-6, V5-1, V5-4, V5-6.
FGR acts on and is acted on by [activation, same complex] EFNB1, EPHB1, EPHB2.
FGR acts on and is inhibited (-) by [activation, inhibition] GNAI1, GNAI3, GNAO1, GNAZ, RGS1.
FGR is acted on by [activation, same complex, same reaction, shared input] PDGFB, PDGFRB.
FGR is acted on by [activation] CRIPTO, CSK, GPC1, PTK2B, PTPN13, S1PR1.
FGR is acted on by [expression control] MEF2A.
FGR is functionally linked, without direction, to [same complex, shared input] APOB, ARRB1, ARRB2, BTK, CXCL8, CXCR1, EFNA5, EPHA5, EPHA6, EPHA7, ITK, LRP8, PLCG1, PLCG2, RASA1.
FGR is functionally linked, without direction, to [same complex] BLNK, LAT, ZAP70.
FGR is functionally linked, without direction, to [same reaction] CXCL12, CXCR4, GNB1, GNG2, JAK2.
FGR is inhibited by (-) [inhibition] SLA.